4-phenylphenol
Gallus gallus, Comparative Toxicogenomics Database, MeSH C019046

Interactions in context:
- 4-phenylphenol inhibits the reaction [[6-fluorotestosterone co-treated with Norgestrel] binds to and results in increased activity of AR protein] (PMID 33049310)
- 4-phenylphenol binds to and results in increased activity of ESR1 protein (PMID 33049310)
